ACP5 (Homo sapiens): relations recorded in Comparative Toxicogenomics Database
Gene-to-gene relations here were derived automatically, often by joining two papers through a shared chemical. They need not mean that one gene acts on the other.

ACP5 has its expression controlled by NOG [PMID 27188386]; TGFB1 [PMID 30165855]; TNFSF11.
ACP5 is affected by 17beta-estradiol [PMID 30165855]; 5-aza-2'-deoxycytidine [PMID 17145863]; Lactic Acid [PMID 30851411]; Maxacalcitol [PMID 8840326, 11576942]; Resveratrol [PMID 16267019]; aflatoxin B1 [PMID 21641981, 27153756]; aluminium oxide [PMID 15585240]; aristolochic acid A [PMID 33212167]; beclomethasone [PMID 8429434]; belinostat [PMID 27188386]; benzo[a]pyrene [PMID 20064835, 22316170, 27901495]; calcitriol [PMID 21985997]; cisplatin [PMID 27392435, 27594783]; copper(II) sulfate [PMID 19549813]; cyclosporin A [PMID 27989131]; dexamethasone [PMID 16079895]; dorsomorphin [PMID 27188386]; doxorubicin [PMID 29803840]; entinostat [PMID 26272509, 27188386]; iron dichloride [PMID 35984750]; ivermectin [PMID 32959892]; niclosamide [PMID 26792726]; poly(ethylene) [PMID 15585240]; polychlorobiphenyl [PMID 21334430]; rotenone [PMID 19900598].
ACP5 is affected by silicon dioxide [PMID 23806026, 25895662]; thalidomide [PMID 16079895]; valproic acid [PMID 23179753, 26272509, 27188386, 29154799]; venlafaxine hydrochloride [PMID 16341940].